EC 4.3.3.7: 4-hydroxy-tetrahydrodipicolinate synthase

Reaction catalysed:
- L-aspartate 4-semialdehyde + pyruvate = (2S,4S)-4-hydroxy-2,3,4,5-tetrahydrodipicolinate + H2O + H(+)
Other names: DHDPS; dihydrodipicolinate synthetase
Comments:
- The reaction can be divided into three consecutive steps: Schiff base formation with pyruvate, the addition of L-aspartate-semialdehyde, and finally transimination leading to cyclization with simultaneous dissociation of the product.
- The product of the enzyme was initially thought to be (S)-2,3-dihydrodipicolinate, and the enzyme was classified accordingly as EC 4.2.1.52.
- Later studies of the enzyme from the bacterium Escherichia coli have suggested that the actual product of the enzyme is (2S,4S)-4-hydroxy-2,3,4,5-tetrahydrodipicolinate, and thus the enzyme has been reclassified as 4-hydroxy-tetrahydrodipicolinate synthase.
- However, the identity of the product is still controversial, as more recently it has been suggested that it may be (S)-2,3-dihydrodipicolinate after all.
- Formerly EC 4.2.1.52.
Class: Lyases (EC 4.-.-.-) > Carbon-nitrogen lyases (EC 4.3.-.-) > Amine-lyases (EC 4.3.3.-)
Rhea reactions: L-aspartate 4-semialdehyde + pyruvate = (2S,4S)-4-hydroxy-2,3,4,5-tetrahydrodipicolinate + H2O + H(+) (RHEA:34171)
Pathways recorded on its proteins:
- Amino-acid biosynthesis; L-lysine biosynthesis via DAP pathway; (S)-tetrahydrodipicolinate from L-aspartate (478)

Swiss-Prot proteins (478 in 473 organisms):
- Acaryochloris marina (strain MBIC 11017): dapA (B0C142)
- Acetivibrio thermocellus (strain ATCC 27405 / DSM 1237 / JCM 9322 / NBRC 103400 / NCIMB 10682 / NRRL B-4536 / VPI 7372) (Clostridium thermocellum): dapA (A3DE17)
- Acholeplasma laidlawii (strain PG-8A): dapA (A9NGC2)
- Acidiphilium cryptum (strain JF-5): dapA (A5FZS7)
- Acidithiobacillus ferrooxidans (strain ATCC 23270 / DSM 14882 / CIP 104768 / NCIMB 8455) (Ferrobacillus ferrooxidans (strain ATCC 23270)): dapA (B7J6C4)
- Acidithiobacillus ferrooxidans (strain ATCC 53993 / BNL-5-31) (Leptospirillum ferrooxidans (ATCC 53993)): dapA (B5ELM5)
- Acidobacterium capsulatum (strain ATCC 51196 / DSM 11244 / BCRC 80197 / JCM 7670 / NBRC 15755 / NCIMB 13165 / 161): dapA (C1F658)
- Acidothermus cellulolyticus (strain ATCC 43068 / DSM 8971 / 11B): dapA (A0LV15)
- Acidovorax ebreus (strain TPSY) (Diaphorobacter sp. (strain TPSY)): dapA (B9MER6)
- Acidovorax sp. (strain JS42): dapA (A1W4S3)
- Actinobacillus pleuropneumoniae serotype 3 (strain JL03): dapA (B0BPI4)
- Actinobacillus pleuropneumoniae serotype 5b (strain L20): dapA (A3N0Q9)
- Actinobacillus pleuropneumoniae serotype 7 (strain AP76): dapA (B3GXP5)
- Afipia carboxidovorans (strain ATCC 49405 / DSM 1227 / KCTC 32145 / OM5) (Oligotropha carboxidovorans): dapA (B6JGA4)
- Agrobacterium fabrum (strain C58 / ATCC 33970) (Agrobacterium tumefaciens (strain C58)): dapA (Q8UGL3)
- Albidiferax ferrireducens (strain ATCC BAA-621 / DSM 15236 / T118) (Rhodoferax ferrireducens): dapA (Q21WN2)
- Alcanivorax borkumensis (strain ATCC 700651 / DSM 11573 / NCIMB 13689 / SK2): dapA (Q0VRH4)
- Aliarcobacter butzleri (strain RM4018) (Arcobacter butzleri): dapA (A8ET60)
- Aliivibrio fischeri (strain ATCC 700601 / ES114) (Vibrio fischeri): dapA (Q5E3I3)
- Aliivibrio fischeri (strain MJ11) (Vibrio fischeri): dapA (B5FGX4)
- Aliivibrio salmonicida (strain LFI1238) (Vibrio salmonicida (strain LFI1238)): dapA (B6EJT2)
- Alkalilimnicola ehrlichii (strain ATCC BAA-1101 / DSM 17681 / MLHE-1): dapA (Q0A5S1)
- Alkaliphilus oremlandii (strain OhILAs) (Clostridium oremlandii (strain OhILAs)): dapA (A8MF40)
- Anaeromyxobacter dehalogenans (strain 2CP-C): dapA (Q2IGX5)
- Anaeromyxobacter dehalogenans (strain ATCC BAA-258 / DSM 21875 / 2CP-1): dapA (B8JAN5)
- Anaeromyxobacter sp. (strain Fw109-5): dapA (A7H773)
- Anaeromyxobacter sp. (strain K): dapA (B4UHY1)
- Anaplasma marginale (strain Florida): dapA (B9KI57)
- Anaplasma marginale (strain St. Maries): dapA (Q5PB64)
- Aquifex aeolicus (strain VF5): dapA (O67216)
- Arabidopsis thaliana (Mouse-ear cress): DHDPS1 (Q9LZX6), DHDPS2 (Q9FVC8)
- Archaeoglobus fulgidus (strain ATCC 49558 / DSM 4304 / JCM 9628 / NBRC 100126 / VC-16): dapA (O29352)
- Aromatoleum aromaticum (strain DSM 19018 / LMG 30748 / EbN1) (Azoarcus sp. (strain EbN1)): dapA (Q5P838)
- Azoarcus olearius: dapA (A1K4F8)
- Azobacteroides pseudotrichonymphae genomovar. CFP2: dapA (B6YQ20)
- Bacillus subtilis (strain 168): dapA (Q04796)
- Bacillus velezensis (strain DSM 23117 / BGSC 10A6 / LMG 26770 / FZB42) (Bacillus amyloliquefaciens subsp. plantarum): dapA (A7Z4U8)
- Bartonella bacilliformis (strain ATCC 35685 / KC583 / Herrer 020/F12,63): dapA (A1US27)
- Bartonella henselae (strain ATCC 49882 / DSM 28221 / CCUG 30454 / Houston 1) (Rochalimaea henselae): dapA (Q6G468)
- Bartonella quintana (strain Toulouse) (Rochalimaea quintana): dapA (Q6G091)
- Bartonella tribocorum (strain DSM 28219 / CCUG 45778 / CIP 105476 / IBS 506): dapA (A9IRK3)
- Bdellovibrio bacteriovorus (strain ATCC 15356 / DSM 50701 / NCIMB 9529 / HD100): dapA (Q6MRM9)
- Bifidobacterium animalis subsp. lactis (strain AD011): dapA (B8DWI2)
- Bifidobacterium longum (strain DJO10A): dapA (B3DTC8)
- Bifidobacterium longum (strain NCC 2705): dapA (Q8G527)
- Blochmanniella floridana: dapA (Q7VRT1)
- Blochmanniella pennsylvanica (strain BPEN): dapA (Q492F5)
- Bordetella pertussis (strain Tohama I / ATCC BAA-589 / NCTC 13251): dapA (Q7VXZ8)
- Brachyspira hyodysenteriae (strain ATCC 49526 / WA1): dapA (C0R176)
- Bradyrhizobium diazoefficiens (strain JCM 10833 / BCRC 13528 / IAM 13628 / NBRC 14792 / USDA 110): dapA (Q9RH76)
- Brucella abortus biovar 1 (strain 9-941): dapA (Q57E96)
- Brucella melitensis biotype 1 (strain ATCC 23456 / CCUG 17765 / NCTC 10094 / 16M): dapA (Q8YG60)
- Brucella ovis (strain ATCC 25840 / 63/290 / NCTC 10512): dapA (A5VPI5)
- Brucella suis biovar 1 (strain 1330): dapA (Q8G1R0)
- Buchnera aphidicola subsp. Acyrthosiphon pisum (strain 5A): dapA (B8D8P8)
- Buchnera aphidicola subsp. Acyrthosiphon pisum (strain APS) (Acyrthosiphon pisum symbiotic bacterium): dapA (P57197)
- Buchnera aphidicola subsp. Acyrthosiphon pisum (strain Tuc7): dapA (B8D702)
- Buchnera aphidicola subsp. Baizongia pistaciae (strain Bp): dapA (Q89AY0)
- Buchnera aphidicola subsp. Cinara cedri (strain Cc): dapA (Q058B1)
- Buchnera aphidicola subsp. Schizaphis graminum (strain Sg): dapA (Q8KA24)
- Caldanaerobacter subterraneus subsp. tengcongensis (strain DSM 15242 / JCM 11007 / NBRC 100824 / MB4) (Thermoanaerobacter tengcongensis): dapA (Q8RBI5)
- Caldicellulosiruptor bescii (strain ATCC BAA-1888 / DSM 6725 / KCTC 15123 / Z-1320) (Anaerocellum thermophilum): dapA (B9MRD1)
- Caldicellulosiruptor saccharolyticus (strain ATCC 43494 / DSM 8903 / Tp8T 6331): dapA (A4XJU0)
- Campylobacter concisus (strain 13826): dapA (A7ZDQ5)
- Campylobacter curvus (strain 525.92): dapA (A7GYB0)
- Campylobacter fetus subsp. fetus (strain 82-40): dapA (A0RP26)
- Campylobacter hominis (strain ATCC BAA-381 / DSM 21671 / CCUG 45161 / LMG 19568 / NCTC 13146 / CH001A): dapA (A7I0Y0)
- Campylobacter jejuni (strain RM1221): dapA (Q5HUY6)
- Campylobacter jejuni subsp. doylei (strain ATCC BAA-1458 / RM4099 / 269.97): dapA (A7H443)
- Campylobacter jejuni subsp. jejuni serotype O:2 (strain ATCC 700819 / NCTC 11168): dapA (Q9PPB4)
- Campylobacter jejuni subsp. jejuni serotype O:23/36 (strain 81-176): dapA (A1VZF4)
- Campylobacter jejuni subsp. jejuni serotype O:6 (strain 81116 / NCTC 11828): dapA (A8FLL9)
- Campylobacter lari (strain RM2100 / D67 / ATCC BAA-1060): dapA (B9KFX0)
- Caulobacter vibrioides (strain ATCC 19089 / CIP 103742 / CB 15) (Caulobacter crescentus): dapA (Q9A900)
- Cellvibrio japonicus (strain Ueda107) (Pseudomonas fluorescens subsp. cellulosa): dapA (B3PC19)
- Cereibacter sphaeroides (strain ATCC 17025 / ATH 2.4.3) (Rhodobacter sphaeroides): dapA (A4WNS1)
- Chelativorans sp. (strain BNC1): dapA (Q11JT7)
- Chlamydia abortus (strain DSM 27085 / S26/3) (Chlamydophila abortus): dapA (Q5L5G7)
- Chlamydia caviae (strain ATCC VR-813 / DSM 19441 / 03DC25 / GPIC) (Chlamydophila caviae): dapA (Q822H0)
- Chlamydia felis (strain Fe/C-56) (Chlamydophila felis): dapA (Q255G0)
- Chlamydia muridarum (strain MoPn / Nigg): dapA (Q9PK33)
- Chlamydia pneumoniae (Chlamydophila pneumoniae): dapA (Q9Z6K9)
- Chlamydia trachomatis serovar A (strain ATCC VR-571B / DSM 19440 / HAR-13): dapA (Q3KLZ5)
- Chlamydia trachomatis serovar D (strain ATCC VR-885 / DSM 19411 / UW-3/Cx): dapA (O84366)
- Chlorobaculum parvum (strain DSM 263 / NCIMB 8327) (Chlorobium vibrioforme subsp. thiosulfatophilum): dapA (B3QM33)
- Chlorobaculum tepidum (strain ATCC 49652 / DSM 12025 / NBRC 103806 / TLS) (Chlorobium tepidum): dapA (Q8KC06)
- Chlorobium chlorochromatii (strain CaD3): dapA (Q3APU0)
- Chlorobium limicola (strain DSM 245 / NBRC 103803 / 6330): dapA (B3EH29)
- Chlorobium luteolum (strain DSM 273 / BCRC 81028 / 2530) (Pelodictyon luteolum): dapA (Q3B2G4)
- Chlorobium phaeobacteroides (strain BS1): dapA (B3EMS4)
- Chlorobium phaeobacteroides (strain DSM 266 / SMG 266 / 2430): dapA (A1BE04)
- Chlorobium phaeovibrioides (strain DSM 265 / 1930) (Prosthecochloris vibrioformis (strain DSM 265)): dapA (A4SG05)
- Chloroherpeton thalassium (strain ATCC 35110 / GB-78): dapA (B3QUT2)
- Christiangramia forsetii (strain DSM 17595 / CGMCC 1.15422 / KT0803) (Gramella forsetii): dapA (A0LZ30)
- Chromohalobacter israelensis (strain ATCC BAA-138 / DSM 3043 / CIP 106854 / NCIMB 13768 / 1H11) (Chromohalobacter salexigens): dapA (Q1QTP6)
- Citrifermentans bemidjiense (strain ATCC BAA-1014 / DSM 16622 / JCM 12645 / Bem) (Geobacter bemidjiensis): dapA (B5EGX4)
- Clostridium acetobutylicum (strain ATCC 824 / DSM 792 / JCM 1419 / IAM 19013 / LMG 5710 / NBRC 13948 / NRRL B-527 / VKM B-1787 / 2291 / W): dapA1 (Q97GI9), dapA2 (Q97D80)
- Clostridium novyi (strain NT): dapA (A0PZM3)
- Clostridium perfringens (strain 13 / Type A): dapA (Q8XJ56)
- Clostridium perfringens (strain ATCC 13124 / DSM 756 / JCM 1290 / NCIMB 6125 / NCTC 8237 / Type A): dapA (Q0TP55)
- Clostridium perfringens (strain SM101 / Type A): dapA (Q0SRS5)
- Clostridium tetani (strain Massachusetts / E88): dapA (Q891S3)
- Coix lacryma-jobi (Job's tears): DAPA (Q39535)
- Corynebacterium aurimucosum (strain ATCC 700975 / DSM 44827 / CIP 107346 / CN-1) (Corynebacterium nigricans): dapA (C3PH04)
- Corynebacterium diphtheriae (strain ATCC 700971 / NCTC 13129 / Biotype gravis): dapA (Q6NGP4)
- Corynebacterium efficiens (strain DSM 44549 / YS-314 / AJ 12310 / JCM 11189 / NBRC 100395): dapA (Q8RQM8)
- Corynebacterium glutamicum (strain ATCC 13032 / DSM 20300 / JCM 1318 / BCRC 11384 / CCUG 27702 / LMG 3730 / NBRC 12168 / NCIMB 10025 / NRRL B-2784 / 534): dapA (P19808)
- Corynebacterium jeikeium (strain K411): dapA (Q4JV64)
- Corynebacterium urealyticum (strain ATCC 43042 / DSM 7109): dapA (B1VDC4)
- Coxiella burnetii (strain Dugway 5J108-111): dapA (A9KFS0)
- Coxiella burnetii (strain RSA 331 / Henzerling II): dapA (A9NDT3)
- Coxiella burnetii (strain RSA 493 / Nine Mile phase I): dapA (Q83CA6)
- Cronobacter sakazakii (strain ATCC BAA-894) (Enterobacter sakazakii): dapA (A7MP70)
- Cutibacterium acnes (strain DSM 16379 / KPA171202) (Propionibacterium acnes): dapA (Q6AA18)
- Cyanothece sp. (strain PCC 7425 / ATCC 29141): dapA (B8HYL7)
- Cytophaga hutchinsonii (strain ATCC 33406 / DSM 1761 / CIP 103989 / NBRC 15051 / NCIMB 9469 / D465): dapA (Q11VI2)
- Dechloromonas aromatica (strain RCB): dapA (Q47HS9)
- Dehalococcoides mccartyi (strain ATCC BAA-2100 / JCM 16839 / KCTC 5957 / BAV1): dapA (A5FQT5)
- Dehalococcoides mccartyi (strain ATCC BAA-2266 / KCTC 15142 / 195) (Dehalococcoides ethenogenes (strain 195)): dapA (Q3Z7V3)
- Dehalococcoides mccartyi (strain CBDB1): dapA (Q3ZXV3)
- Desulforamulus reducens (strain ATCC BAA-1160 / DSM 100696 / MI-1) (Desulfotomaculum reducens): dapA (A4J5V5)
- Desulforudis audaxviator (strain MP104C): dapA (B1I383)
- Desulfotalea psychrophila (strain LSv54 / DSM 12343): dapA (Q6AR63)
- Dichelobacter nodosus (strain VCS1703A): dapA (A5EXM4)
- Dinoroseobacter shibae (strain DSM 16493 / NCIMB 14021 / DFL 12): dapA (A8LKQ5)
- Ectopseudomonas mendocina (strain ymp) (Pseudomonas mendocina): dapA (A4XSW1)
- Edwardsiella ictaluri (strain 93-146): dapA (C5B7A2)
- Ehrlichia canis (strain Jake): dapA (Q3YSK1)
- Ehrlichia chaffeensis (strain ATCC CRL-10679 / Arkansas): dapA (Q2GG09)
- Endomicrobium trichonymphae: dapA (B1GYN1)
- Enterococcus faecalis (strain ATCC 700802 / V583): dapA (Q836D1)
- Erwinia tasmaniensis (strain DSM 17950 / CFBP 7177 / CIP 109463 / NCPPB 4357 / Et1/99): dapA (B2VE56)
- Erythrobacter litoralis (strain HTCC2594): dapA (Q2N9J7)
- Escherichia coli (strain 55989 / EAEC): dapA (B7LCL6)
- Escherichia coli (strain ATCC 8739 / DSM 1576 / NBRC 3972 / NCIMB 8545 / WDCM 00012 / Crooks): dapA (B1IWI1)
- Escherichia coli (strain K12): dapA (P0A6L2)
- Escherichia coli (strain SE11): dapA (B6I548)
- Escherichia coli (strain SMS-3-5 / SECEC): dapA (B1LNC8)
- Escherichia coli O139:H28 (strain E24377A / ETEC): dapA (A7ZPS4)
- Escherichia coli O157:H7: dapA (P63944)
- Escherichia coli O157:H7 (strain EC4115 / EHEC): dapA (B5Z015)
- Escherichia coli O6:H1 (strain CFT073 / ATCC 700928 / UPEC): dapA (P63943)
- Escherichia coli O7:K1 (strain IAI39 / ExPEC): dapA (B7NQL6)
- Escherichia coli O8 (strain IAI1): dapA (B7M7I1)
- Escherichia coli O81 (strain ED1a): dapA (B7MYB7)
- Escherichia coli O9:H4 (strain HS): dapA (A8A2X1)
- Escherichia fergusonii (strain ATCC 35469 / DSM 13698 / CCUG 18766 / IAM 14443 / JCM 21226 / LMG 7866 / NBRC 102419 / NCTC 12128 / CDC 0568-73): dapA (B7LKG3)
- Exiguobacterium artemiae (strain DSM 17290 / CCUG 55495 / CIP 109462 / JCM 13490 / 255-15) (Exiguobacterium sibiricum): dapA (B1YJ39)
- Exiguobacterium sp. (strain ATCC BAA-1283 / AT1b): dapA (C4L2D2)
- Fervidobacterium nodosum (strain ATCC 35602 / DSM 5306 / Rt17-B1): dapA (A7HJ56)
- Flavobacterium johnsoniae (strain ATCC 17061 / DSM 2064 / JCM 8514 / BCRC 14874 / CCUG 350202 / NBRC 14942 / NCIMB 11054 / UW101) (Cytophaga johnsonae): dapA (A5FE82)
- Flavobacterium psychrophilum (strain ATCC 49511 / DSM 21280 / CIP 103535 / JIP02/86): dapA (A6H0M8)
- Francisella philomiragia subsp. philomiragia (strain ATCC 25017 / CCUG 19701 / FSC 153 / O#319-036): dapA (B0TWJ4)
- Francisella tularensis subsp. novicida (strain ATCC 15482 / CCUG 33449 / U112): dapA (A0Q8L5)
- Geobacter metallireducens (strain ATCC 53774 / DSM 7210 / GS-15): dapA (Q39Z67)
- Geobacter sp. (strain M21): dapA (C6E9Q9)
- Geobacter sulfurreducens (strain ATCC 51573 / DSM 12127 / PCA): dapA (Q74GT6)
- Geotalea daltonii (strain DSM 22248 / JCM 15807 / FRC-32) (Geobacter daltonii): dapA (B9M380)
- Geotalea uraniireducens (strain Rf4) (Geobacter uraniireducens): dapA (A5GD89)
- Gluconacetobacter diazotrophicus (strain ATCC 49037 / DSM 5601 / CCUG 37298 / CIP 103539 / LMG 7603 / PAl5): dapA (A9HIW2)
- Gluconobacter oxydans (strain 621H) (Gluconobacter suboxydans): dapA (Q5FUW9)
- Glycine max (Soybean) (Glycine hispida): DHPS1 (Q42800)
- Haemophilus ducreyi (strain 35000HP / ATCC 700724): dapA (Q7VM87)
- Haemophilus influenzae (strain 86-028NP): dapA (Q4QNT3)
- Haemophilus influenzae (strain ATCC 51907 / DSM 11121 / KW20 / Rd): dapA (P43797)
- Haemophilus influenzae (strain PittEE): dapA (A5UAN5)
- Haemophilus influenzae (strain PittGG): dapA (A5UG62)
- Halalkalibacterium halodurans (strain ATCC BAA-125 / DSM 18197 / FERM 7344 / JCM 9153 / C-125) (Bacillus halodurans): dapA1 (Q9KC32), dapA2 (Q9KA91)
- Haloarcula marismortui (strain ATCC 43049 / DSM 3752 / JCM 8966 / VKM B-1809) (Halobacterium marismortui): dapA (Q5V5D4)
- Halorhodospira halophila (strain DSM 244 / SL1) (Ectothiorhodospira halophila (strain DSM 244 / SL1)): dapA (A1WZ50)
- Helicobacter acinonychis (strain Sheeba): dapA (Q17WU7)
- Helicobacter hepaticus (strain ATCC 51449 / 3B1): dapA (Q7VFP9)
- Helicobacter pylori (strain ATCC 700392 / 26695) (Campylobacter pylori): dapA (O25657)
- Helicobacter pylori (strain DSM 105292 / G27): dapA (B5Z6I0)
- Helicobacter pylori (strain HPAG1): dapA (Q1CU72)
- Helicobacter pylori (strain J99 / ATCC 700824) (Campylobacter pylori J99): dapA (Q9ZM13)
- Helicobacter pylori (strain P12): dapA (B6JL09)
- Helicobacter pylori (strain Shi470): dapA (B2USR7)
- Heliobacterium modesticaldum (strain ATCC 51547 / Ice1): dapA (B0THT2)
- Herminiimonas arsenicoxydans: dapA (A4G724)
- Histophilus somni (strain 129Pt) (Haemophilus somnus): dapA (Q0I260)
- Histophilus somni (strain 2336) (Haemophilus somnus): dapA (B0UVZ8)
- Hydrogenobaculum sp. (strain Y04AAS1): dapA (B4U7D7)
- Hyphomonas neptunium (strain ATCC 15444): dapA (Q0BYG4)
- Idiomarina loihiensis (strain ATCC BAA-735 / DSM 15497 / L2-TR): dapA (Q5QU03)
- Jannaschia sp. (strain CCS1): dapA (Q28WG2)
- Karelsulcia muelleri (strain GWSS) (Sulcia muelleri): dapA (A8Z624)
- Kineococcus radiotolerans (strain ATCC BAA-149 / DSM 14245 / SRS30216): dapA (A6W828)
- Klebsiella pneumoniae subsp. pneumoniae (strain ATCC 700721 / MGH 78578): dapA (A6TCA1)
- Koribacter versatilis (strain Ellin345): dapA (Q1INQ6)
- Kosmotoga olearia (strain ATCC BAA-1733 / DSM 21960 / TBF 19.5.1): dapA (C5CHX9)
- Lachnoclostridium phytofermentans (strain ATCC 700394 / DSM 18823 / ISDg) (Clostridium phytofermentans): dapA (A9KHY6)
- Lacticaseibacillus casei (strain BL23) (Lactobacillus casei): dapA (B3W7E5)
- Lacticaseibacillus paracasei (strain ATCC 334 / BCRC 17002 / CCUG 31169 / CIP 107868 / KCTC 3260 / NRRL B-441) (Lactobacillus paracasei): dapA (Q03CW3)
- Lactobacillus acidophilus (strain ATCC 700396 / NCK56 / N2 / NCFM): dapA (Q5FKQ9)
- Lactobacillus helveticus (strain DPC 4571): dapA (A8YUT3)
- Lactococcus lactis subsp. cremoris (strain MG1363): dapA (A2RJL6)
- Lactococcus lactis subsp. cremoris (strain SK11): dapA (Q02XU7)
- Lactococcus lactis subsp. lactis (strain IL1403) (Streptococcus lactis): dapA (Q9CF61)
- Laribacter hongkongensis (strain HLHK9): dapA (C1DD55)
- Lawsonia intracellularis (strain PHE/MN1-00): dapA (Q1MPX7)
- Legionella pneumophila (strain Corby): dapA (A5IEB3)
- Legionella pneumophila (strain Lens): dapA (Q5WUD4)
- Legionella pneumophila subsp. pneumophila (strain Philadelphia 1 / ATCC 33152 / DSM 7513): dapA (Q5ZT51)
- Leptospira biflexa serovar Patoc (strain Patoc 1 / ATCC 23582 / Paris): dapA (B0SL58)
- Leptospira biflexa serovar Patoc (strain Patoc 1 / Ames): dapA (B0SCT0)
- Leptospira borgpetersenii serovar Hardjo-bovis (strain JB197): dapA (Q04U80)
- Leptospira borgpetersenii serovar Hardjo-bovis (strain L550): dapA (Q053P3)
- Leptospira interrogans serogroup Icterohaemorrhagiae serovar Lai (strain 56601): dapA (Q8F132)
- Leptospira interrogans serogroup Icterohaemorrhagiae serovar copenhageni (strain Fiocruz L1-130): dapA (Q72U22)
- Leptothrix cholodnii (strain ATCC 51168 / LMG 8142 / SP-6) (Leptothrix discophora (strain SP-6)): dapA (B1Y7F0)
- Leuconostoc citreum (strain KM20): dapA (B1MZM8)
- Leuconostoc mesenteroides subsp. mesenteroides (strain ATCC 8293 / DSM 20343 / BCRC 11652 / CCM 1803 / JCM 6124 / NCDO 523 / NBRC 100496 / NCIMB 8023 / NCTC 12954 / NRRL B-1118 / 37Y): dapA (Q03YE2)
- Ligilactobacillus salivarius (strain UCC118) (Lactobacillus salivarius): dapA (Q1WU86)
- Limosilactobacillus fermentum (strain NBRC 3956 / LMG 18251) (Lactobacillus fermentum): dapA (B2GC11)
- Limosilactobacillus reuteri (strain DSM 20016) (Lactobacillus reuteri): dapA (A5VJ58)
- Limosilactobacillus reuteri subsp. reuteri (strain JCM 1112) (Lactobacillus reuteri): dapA (B2G6M9)
- Listeria innocua serovar 6a (strain ATCC BAA-680 / CLIP 11262): dapA (Q92BS0)
- Listeria monocytogenes serotype 4a (strain HCC23): dapA (B8DE74)
- Listeria monocytogenes serotype 4b (strain CLIP80459): dapA (C1L2Z1)
- Listeria monocytogenes serotype 4b (strain F2365): dapA (Q71ZN5)
- Listeria monocytogenes serovar 1/2a (strain ATCC BAA-679 / EGD-e): dapA (Q8Y766)
- Listeria welshimeri serovar 6b (strain ATCC 35897 / DSM 20650 / CCUG 15529 / CIP 8149 / NCTC 11857 / SLCC 5334 / V8): dapA (A0AIN8)
- Macrococcoides caseolyticum (strain JCSC5402) (Macrococcus caseolyticus): dapA (B9EBZ6)
- Magnetococcus marinus (strain ATCC BAA-1437 / JCM 17883 / MC-1): dapA (A0LDB5)
- Maridesulfovibrio salexigens (strain ATCC 14822 / DSM 2638 / NCIMB 8403 / VKM B-1763) (Desulfovibrio salexigens): dapA (C6BSH4)
- Marinobacter nauticus (strain ATCC 700491 / DSM 11845 / VT8) (Marinobacter aquaeolei): dapA (A1U1A6)
- Mesorhizobium japonicum (strain LMG 29417 / CECT 9101 / MAFF 303099) (Mesorhizobium loti (strain MAFF 303099)): dapA (P58207)
- Methanobrevibacter smithii (strain ATCC 35061 / DSM 861 / OCM 144 / PS): dapA (A5ULF8)
- Methanocaldococcus jannaschii (strain ATCC 43067 / DSM 2661 / JAL-1 / JCM 10045 / NBRC 100440) (Methanococcus jannaschii): dapA (Q57695)
- Methanococcoides burtonii (strain DSM 6242 / NBRC 107633 / OCM 468 / ACE-M): dapA (Q12ZG2)
- Methanococcus aeolicus (strain ATCC BAA-1280 / DSM 17508 / OCM 812 / Nankai-3): dapA (A6UVG7)
- Methanococcus maripaludis (strain C5 / ATCC BAA-1333): dapA (A4FYQ3)
- Methanococcus maripaludis (strain C6 / ATCC BAA-1332): dapA (A9A656)
- Methanococcus maripaludis (strain C7 / ATCC BAA-1331): dapA (A6VJM9)
- Methanococcus maripaludis (strain DSM 14266 / JCM 13030 / NBRC 101832 / S2 / LL): dapA (Q6LZP8)
- Methanococcus vannielii (strain ATCC 35089 / DSM 1224 / JCM 13029 / OCM 148 / SB): dapA (A6US71)
- Methanocorpusculum labreanum (strain ATCC 43576 / DSM 4855 / Z): dapA (A2SQU8)
- Methanoculleus marisnigri (strain ATCC 35101 / DSM 1498 / JR1): dapA (A3CVI7)
- Methanopyrus kandleri (strain AV19 / DSM 6324 / JCM 9639 / NBRC 100938): dapA (Q8TUZ4)
- Methanosarcina acetivorans (strain ATCC 35395 / DSM 2834 / JCM 12185 / C2A): dapA (Q8THP1)
- Methanosarcina barkeri (strain Fusaro / DSM 804): dapA (Q46DC4)
- Methanosarcina mazei (strain ATCC BAA-159 / DSM 3647 / Goe1 / Go1 / JCM 11833 / OCM 88) (Methanosarcina frisia): dapA (Q8PXL7)
- Methanosphaera stadtmanae (strain ATCC 43021 / DSM 3091 / JCM 11832 / MCB-3): dapA (Q2NHW2)
- Methanosphaerula palustris (strain ATCC BAA-1556 / DSM 19958 / E1-9c): dapA (B8GKG7)
- Methanospirillum hungatei JF-1 (strain ATCC 27890 / DSM 864 / NBRC 100397 / JF-1): dapA (Q2FNR0)
- Methanothermobacter thermautotrophicus (strain ATCC 29096 / DSM 1053 / JCM 10044 / NBRC 100330 / Delta H) (Methanobacterium thermoautotrophicum): dapA (O26892)
- Methanothrix thermoacetophila (strain DSM 6194 / JCM 14653 / NBRC 101360 / PT) (Methanosaeta thermophila): dapA (A0B7E1)
- Methylibium petroleiphilum (strain ATCC BAA-1232 / LMG 22953 / PM1): dapA (A2SIX7)
- Methylobacterium radiotolerans (strain ATCC 27329 / DSM 1819 / JCM 2831 / NBRC 15690 / NCIMB 10815 / 0-1): dapA (B1LTD9)
- Methylococcus capsulatus (strain ATCC 33009 / NCIMB 11132 / Bath): dapA (Q60B13)
- Microcystis aeruginosa (strain NIES-843 / IAM M-2473): dapA (B0JL91)
- Moorella thermoacetica (strain ATCC 39073 / JCM 9320): dapA (Q2RJK7)
- Mycobacterium bovis (strain ATCC BAA-935 / AF2122/97): dapA (P63946)
- Mycobacterium bovis (strain BCG / Pasteur 1173P2): dapA (A1KM94)
- Mycobacterium bovis (strain BCG / Tokyo 172 / ATCC 35737 / TMC 1019): dapA (C1AFL5)
- Mycobacterium leprae (strain Br4923): dapA (B8ZRR3)
- Mycobacterium leprae (strain TN): dapA (Q9CBW4)
- Mycobacterium tuberculosis (strain ATCC 25177 / H37Ra): dapA (A5U6A6)
- Mycobacterium tuberculosis (strain ATCC 25618 / H37Rv): dapA (P9WP25)
- Mycobacterium tuberculosis (strain CDC 1551 / Oshkosh): dapA (P9WP24)
- Mycolicibacterium gilvum (strain PYR-GCK) (Mycobacterium gilvum (strain PYR-GCK)): dapA (A4TCJ3)
- Mycolicibacterium paratuberculosis (strain ATCC BAA-968 / K-10) (Mycobacterium paratuberculosis): dapA (Q73VZ7)
- Natranaerobius thermophilus (strain ATCC BAA-1301 / DSM 18059 / JW/NM-WN-LF): dapA (B2A3B2)
- Natronomonas pharaonis (strain ATCC 35678 / DSM 2160 / CIP 103997 / JCM 8858 / NBRC 14720 / NCIMB 2260 / Gabara) (Halobacterium pharaonis): dapA (Q3ISQ0)
- Neisseria gonorrhoeae (strain ATCC 700825 / FA 1090): dapA (Q5F849)
- Neisseria meningitidis serogroup A / serotype 4A (strain DSM 15465 / Z2491): dapA (Q9JUU9)
- Neisseria meningitidis serogroup B (strain ATCC BAA-335 / MC58): dapA (Q9JZR4)
- Neisseria meningitidis serogroup C (strain 053442): dapA (A9M4C8)
- Neisseria meningitidis serogroup C / serotype 2a (strain ATCC 700532 / DSM 15464 / FAM18): dapA (A1KTJ9)
- Nicotiana tabacum (Common tobacco): DHPS1 (Q42948)
- Nitratidesulfovibrio vulgaris (strain ATCC 29579 / DSM 644 / CCUG 34227 / NCIMB 8303 / VKM B-1760 / Hildenborough) (Desulfovibrio vulgaris): dapA (Q72AX2)
- Nitratidesulfovibrio vulgaris (strain DP4) (Desulfovibrio vulgaris): dapA (A1VCZ9)
- Nitratidesulfovibrio vulgaris (strain DSM 19637 / Miyazaki F) (Desulfovibrio vulgaris): dapA (B8DKU0)
- Nitratiruptor sp. (strain SB155-2): dapA (A6Q2V4)
- Nitrobacter hamburgensis (strain DSM 10229 / NCIMB 13809 / X14): dapA (Q1QL43)
- Nitrosococcus oceani (strain ATCC 19707 / BCRC 17464 / JCM 30415 / NCIMB 11848 / C-107): dapA (Q3J869)
- Nitrosomonas europaea (strain ATCC 19718 / CIP 103999 / KCTC 2705 / NBRC 14298): dapA (Q82SD7)
- Nitrosomonas eutropha (strain DSM 101675 / C91 / Nm57): dapA (Q0AI27)
- Nitrosospira multiformis (strain ATCC 25196 / NCIMB 11849 / C 71): dapA (Q2Y8S8)
- Nostoc punctiforme (strain ATCC 29133 / PCC 73102): dapA (B2IT87)
- Nostoc sp. (strain PCC 7120 / SAG 25.82 / UTEX 2576): dapA (Q8YQY1)
- Novosphingobium aromaticivorans (strain ATCC 700278 / DSM 12444 / CCUG 56034 / CIP 105152 / NBRC 16084 / F199): dapA (Q2G8D6)
- Oceanobacillus iheyensis (strain DSM 14371 / CIP 107618 / JCM 11309 / KCTC 3954 / HTE831): dapA (Q8EQJ1)
- Oenococcus oeni (strain ATCC BAA-331 / PSU-1): dapA (Q04FS1)
- Oleidesulfovibrio alaskensis (strain ATCC BAA-1058 / DSM 17464 / G20) (Desulfovibrio alaskensis): dapA (Q310Q2)
- Parabacteroides distasonis (strain ATCC 8503 / DSM 20701 / CIP 104284 / JCM 5825 / NCTC 11152): dapA (A6LA57)
- Parasynechococcus marenigrum (strain WH8102): dapA (Q7UA33)
- Parvibaculum lavamentivorans (strain DS-1 / DSM 13023 / NCIMB 13966): dapA (A7HX36)
- Pasteurella multocida (strain Pm70): dapA (Q9CLZ7)
- Pediococcus pentosaceus (strain ATCC 25745 / CCUG 21536 / LMG 10740 / 183-1w): dapA (Q03HT2)
- Pelagibacter ubique (strain HTCC1062): dapA (Q4FLS1)
- Pelobacter propionicus (strain DSM 2379 / NBRC 103807 / OttBd1): dapA (A1ATI8)
- Pelodictyon phaeoclathratiforme (strain DSM 5477 / BU-1): dapA (B4SE03)
- Pelotomaculum thermopropionicum (strain DSM 13744 / JCM 10971 / SI): dapA (A5D2Q5)
- Persephonella marina (strain DSM 14350 / EX-H1): dapA (C0QT41)
- Phenylobacterium zucineum (strain HLK1): dapA (B4RCW4)
- Phocaeicola vulgatus (strain ATCC 8482 / DSM 1447 / JCM 5826 / CCUG 4940 / NBRC 14291 / NCTC 11154) (Bacteroides vulgatus): dapA (A6L5G7)
- Photobacterium profundum (strain SS9): dapA (Q6LN85)
- Polynucleobacter asymbioticus (strain DSM 18221 / CIP 109841 / QLW-P1DMWA-1) (Polynucleobacter necessarius subsp. asymbioticus): dapA (A4SX51)
- Porphyromonas gingivalis (strain ATCC 33277 / DSM 20709 / CIP 103683 / JCM 12257 / NCTC 11834 / 2561): dapA (B2RMB9)
- Prochlorococcus marinus (strain AS9601): dapA (A2BTN4)
- Prochlorococcus marinus (strain MIT 9211): dapA (A9BD97)
- Prochlorococcus marinus (strain MIT 9215): dapA (A8G7F8)
- Prochlorococcus marinus (strain MIT 9301): dapA (A3PFE1)
- Prochlorococcus marinus (strain MIT 9303): dapA (A2C5R9)
- Prochlorococcus marinus (strain MIT 9312): dapA (Q317Y9)
- Prochlorococcus marinus (strain MIT 9313): dapA (Q7V990)
- Prochlorococcus marinus (strain MIT 9515): dapA (A2BZ39)
- Prochlorococcus marinus (strain NATL2A): dapA (Q46ID7)
- Prochlorococcus marinus (strain SARG / CCMP1375 / SS120): dapA (P49423)
- Prochlorococcus marinus subsp. pastoris (strain CCMP1986 / NIES-2087 / MED4): dapA (Q7UZK9)
- Prosthecochloris aestuarii (strain DSM 271 / SK 413): dapA (B4S5J5)
- Protochlamydia amoebophila (strain UWE25): dapA (Q6MDD9)
- Pseudoalteromonas atlantica (strain T6c / ATCC BAA-1087): dapA (Q15SZ4)
- Pseudomonas aeruginosa (strain ATCC 15692 / DSM 22644 / CIP 104116 / JCM 14847 / LMG 12228 / 1C / PRS 101 / PAO1): dapA (Q9I4W3)
- Pseudomonas putida (strain W619): dapA (B1JDB7)
- Pseudomonas savastanoi pv. phaseolicola (strain 1448A / Race 6) (Pseudomonas syringae pv. phaseolicola (strain 1448A / Race 6)): dapA (Q48LD5)
- Pseudomonas syringae pv. syringae (strain B728a): dapA (Q4ZW75)
- Psychrobacter arcticus (strain DSM 17307 / VKM B-2377 / 273-4): dapA (Q4FVD6)
- Psychrobacter sp. (strain PRwf-1): dapA (A5WHC3)
- Psychromonas ingrahamii (strain DSM 17664 / CCUG 51855 / 37): dapA (A1SVX2)
- Ralstonia nicotianae (strain ATCC BAA-1114 / GMI1000) (Ralstonia solanacearum): dapA (Q8Y099)
- Rhizobium meliloti (Ensifer meliloti) (Sinorhizobium meliloti): dapA (Q07607)
- Rhizobium meliloti (strain 1021) (Ensifer meliloti) (Sinorhizobium meliloti): dapA (Q92R55)
- Rhizorhabdus wittichii (strain DSM 6014 / CCUG 31198 / JCM 15750 / NBRC 105917 / EY 4224 / RW1) (Sphingomonas wittichii): dapA (A5V3L9)
- Rhodopseudomonas palustris (strain BisA53): dapA (Q07M65)
- Rhodospirillum centenum (strain ATCC 51521 / SW): dapA (B6IN13)
- Rickettsia africae (strain ESF-5): dapA (C3PNF5)
- Rickettsia akari (strain Hartford): dapA (A8GNF1)
- Rickettsia bellii (strain OSU 85-389): dapA (A8GWS1)
- Rickettsia bellii (strain RML369-C): dapA (Q1RIJ3)
- Rickettsia canadensis (strain McKiel): dapA (A8EYZ4)
- Rickettsia conorii (strain ATCC VR-613 / Malish 7): dapA (Q92I25)
- Rickettsia felis (strain ATCC VR-1525 / URRWXCal2) (Rickettsia azadi): dapA (Q4ULR2)
- Rickettsia massiliae (strain Mtu5): dapA (A8F1K3)
- Rickettsia montanensis: dapA (Q9AKQ3)
- Rickettsia peacockii (strain Rustic): dapA (C4K288)
- Rickettsia prowazekii (strain Madrid E): dapA (O05969)
- Rickettsia rickettsii: dapA (Q9AKJ9)
- Rickettsia rickettsii (strain Iowa): dapA (B0BXJ1)
- Rickettsia rickettsii (strain Sheila Smith): dapA (A8GS25)
- Rickettsia typhi (strain ATCC VR-144 / Wilmington): dapA (Q9AKE4)
- Roseobacter denitrificans (strain ATCC 33942 / OCh 114) (Erythrobacter sp. (strain OCh 114)) (Roseobacter denitrificans): dapA (Q16BK4)
- Ruegeria pomeroyi (strain ATCC 700808 / DSM 15171 / DSS-3) (Silicibacter pomeroyi): dapA (Q5LMK7)
- Ruthia magnifica subsp. Calyptogena magnifica: dapA (A1AVV3)
- Saccharophagus degradans (strain 2-40 / ATCC 43961 / DSM 17024): dapA (Q21HE7)
- Salinibacter ruber (strain DSM 13855 / M31): dapA (Q2S3M1)
- Salmonella arizonae (strain ATCC BAA-731 / CDC346-86 / RSK2980): dapA (A9MHQ2)
- Salmonella paratyphi A (strain AKU_12601): dapA (B5BB16)
- Salmonella paratyphi A (strain ATCC 9150 / SARB42): dapA (Q5PLS1)
- Salmonella schwarzengrund (strain CVM19633): dapA (B4TR62)
- Salmonella typhi: dapA (Q8Z4R8)
- Salmonella typhimurium (strain LT2 / SGSC1412 / ATCC 700720): dapA (Q8ZN71)
- Shewanella baltica (strain OS155 / ATCC BAA-1091): dapA (A3D5N2)
- Shewanella baltica (strain OS185): dapA (A6WPI6)
- Shewanella baltica (strain OS195): dapA (A9L573)
- Shewanella baltica (strain OS223): dapA (B8E724)
- Shewanella denitrificans (strain OS217 / ATCC BAA-1090 / DSM 15013): dapA (Q12NF7)
- Shewanella frigidimarina (strain NCIMB 400): dapA (Q082V3)
- Shewanella oneidensis (strain ATCC 700550 / JCM 31522 / CIP 106686 / LMG 19005 / NCIMB 14063 / MR-1): dapA (Q8EFT7)
- Shewanella pealeana (strain ATCC 700345 / ANG-SQ1): dapA (A8H415)
- Shewanella piezotolerans (strain WP3 / JCM 13877): dapA (B8CMS5)
- Shewanella putrefaciens (strain CN-32 / ATCC BAA-453): dapA (A4Y644)
- Shewanella sp. (strain ANA-3): dapA (A0KVS0)
- Shewanella sp. (strain MR-4): dapA (Q0HHQ6)
- Shewanella sp. (strain MR-7): dapA (Q0HU08)
- Shewanella sp. (strain W3-18-1): dapA (A1RKF2)
- Shigella boydii serotype 18 (strain CDC 3083-94 / BS512): dapA (B2TXQ4)
- Shigella boydii serotype 4 (strain Sb227): dapA (Q31Y13)
- Shigella dysenteriae serotype 1 (strain Sd197): dapA (Q32D87)
- Shigella flexneri: dapA (P0A6L3)
- Shigella flexneri serotype 5b (strain 8401): dapA (Q0T239)
- Shigella sonnei (strain Ss046): dapA (Q3YZ74)
- Sodalis glossinidius (strain morsitans): dapA (Q2NS74)
- Sorangium cellulosum (strain So ce56) (Polyangium cellulosum (strain So ce56)): dapA (A9FHA5)
- Sphingopyxis alaskensis (strain DSM 13593 / LMG 18877 / RB2256) (Sphingomonas alaskensis): dapA (Q1GSC8)
- Staphylococcus aureus (strain COL): dapA (Q5HG25)
- Staphylococcus aureus (strain JH1): dapA (A6U1L6)
- Staphylococcus aureus (strain JH9): dapA (A5ISS7)
- Staphylococcus aureus (strain MRSA252): dapA (Q6GH13)
- Staphylococcus aureus (strain MSSA476): dapA (Q6G9G6)
- Staphylococcus aureus (strain MW2): dapA (Q8NWS5)
- Staphylococcus aureus (strain Mu3 / ATCC 700698): dapA (A7X271)
- Staphylococcus aureus (strain Mu50 / ATCC 700699): dapA (P63947)
- Staphylococcus aureus (strain N315): dapA (P63948)
- Staphylococcus aureus (strain NCTC 8325 / PS 47): dapA (Q9EZ12)
- Staphylococcus aureus (strain Newman): dapA (A6QGU6)
- Staphylococcus aureus (strain USA300 / TCH1516): dapA (A8Z3X3)
- Staphylococcus aureus (strain USA300): dapA (Q2FH43)
- Staphylococcus aureus (strain bovine RF122 / ET3-1): dapA (Q2YXX4)
- Staphylococcus carnosus (strain TM300): dapA (B9DP23)
- Staphylococcus epidermidis (strain ATCC 12228 / FDA PCI 1200): dapA (Q8CP96)
- Staphylococcus epidermidis (strain ATCC 35984 / DSM 28319 / BCRC 17069 / CCUG 31568 / BM 3577 / RP62A): dapA (Q5HPE7)
- Staphylococcus haemolyticus (strain JCSC1435): dapA (Q4L6A0)
- Staphylococcus saprophyticus subsp. saprophyticus (strain ATCC 15305 / DSM 20229 / NCIMB 8711 / NCTC 7292 / S-41): dapA (Q49XJ7)
- Stenotrophomonas maltophilia (strain K279a): dapA (B2FL61)
- Stenotrophomonas maltophilia (strain R551-3): dapA (B4SRX7)
- Streptococcus gordonii (strain Challis / ATCC 35105 / BCRC 15272 / CH1 / DL1 / V288): dapA (A8AXI2)
- Streptococcus mutans serotype c (strain ATCC 700610 / UA159): dapA (Q8DUE5)
- Streptococcus pneumoniae (strain 70585): dapA (C1C6Z0)
- Streptococcus pneumoniae (strain ATCC 700669 / Spain 23F-1): dapA (B8ZPG7)
- Streptococcus pneumoniae (strain ATCC BAA-255 / R6): dapA (Q8DPZ9)
- Streptococcus pneumoniae (strain CGSP14): dapA (B2IPH2)
- Streptococcus pneumoniae (strain Hungary19A-6): dapA (B1IBH4)
- Streptococcus pneumoniae (strain JJA): dapA (C1CE08)
- Streptococcus pneumoniae (strain P1031): dapA (C1CK93)
- Streptococcus pneumoniae (strain Taiwan19F-14): dapA (C1CRD6)
- Streptococcus pneumoniae serotype 19F (strain G54): dapA (B5E4D5)
- Streptococcus pneumoniae serotype 2 (strain D39 / NCTC 7466): dapA (Q04KR9)
- Streptococcus pneumoniae serotype 4 (strain ATCC BAA-334 / TIGR4): dapA (Q97R25)
- Streptococcus sanguinis (strain SK36): dapA (A3CN43)
- Streptococcus suis (strain 05ZYH33): dapA (A4VU96)
- Streptococcus suis (strain 98HAH33): dapA (A4W0I7)
- Streptococcus thermophilus (strain ATCC BAA-491 / LMD-9): dapA (Q03K16)
- Streptococcus uberis (strain ATCC BAA-854 / 0140J): dapA (B9DS79)
- Streptomyces coelicolor (strain ATCC BAA-471 / A3(2) / M145): dapA1 (Q9X9W0), dapA2 (O86841)
- Stutzerimonas stutzeri (strain A1501) (Pseudomonas stutzeri): dapA (A4VN86)
- Sulfurihydrogenibium sp. (strain YO3AOP1): dapA (B2V6F1)
- Sulfurimonas denitrificans (strain ATCC 33889 / DSM 1251) (Thiomicrospira denitrificans (strain ATCC 33889 / DSM 1251)): dapA (Q30R77)
- Sulfurovum sp. (strain NBC37-1): dapA (A6Q8F8)
- Symbiobacterium thermophilum (strain DSM 24528 / JCM 14929 / IAM 14863 / T): dapA (Q67P59)
- Synechococcus elongatus (strain ATCC 33912 / PCC 7942 / FACHB-805) (Anacystis nidulans R2): dapA (Q31M42)
- Synechococcus sp. (strain ATCC 27144 / PCC 6301 / SAUG 1402/1) (Anacystis nidulans): dapA (Q5MZT3)
- Synechococcus sp. (strain CC9311): dapA (Q0IE16)
- Synechococcus sp. (strain CC9605): dapA (Q3ANI5)
- Synechococcus sp. (strain CC9902): dapA (Q3B0T8)
- Synechococcus sp. (strain JA-2-3B'a(2-13)) (Cyanobacteria bacterium Yellowstone B-Prime): dapA (Q2JQ67)
- Synechococcus sp. (strain JA-3-3Ab) (Cyanobacteria bacterium Yellowstone A-Prime): dapA (Q2JWL7)
- Synechococcus sp. (strain RCC307): dapA (A5GQ13)
- Synechococcus sp. (strain WH7803): dapA (A5GHT4)
- Synechocystis sp. (strain ATCC 27184 / PCC 6803 / Kazusa): dapA (Q55513)
- Syntrophobacter fumaroxidans (strain DSM 10017 / MPOB): dapA (A0LEA7)
- Syntrophotalea carbinolica (strain DSM 2380 / NBRC 103641 / GraBd1) (Pelobacter carbinolicus): dapA (Q3A1U7)
- Syntrophus aciditrophicus (strain SB): dapA (Q2LTA1)
- Teredinibacter turnerae (strain ATCC 39867 / T7901): dapA (C5BQD1)
- Thermoanaerobacter pseudethanolicus (strain ATCC 33223 / 39E) (Clostridium thermohydrosulfuricum): dapA (B0KAL7)
- Thermoanaerobacter sp. (strain X514): dapA (B0K4I3)
- Thermodesulfovibrio yellowstonii (strain ATCC 51303 / DSM 11347 / YP87): dapA (B5YKK4)
- Thermomicrobium roseum (strain ATCC 27502 / DSM 5159 / P-2): dapA (B9KY71)
- Thermosipho africanus (strain TCF52B): dapA (B7IF13)
- Thermosipho melanesiensis (strain DSM 12029 / CIP 104789 / BI429): dapA (A6LP58)
- Thermosynechococcus vestitus (strain NIES-2133 / IAM M-273 / BP-1): dapA (Q8DJK4)
- Thermotoga maritima (strain ATCC 43589 / DSM 3109 / JCM 10099 / NBRC 100826 / MSB8): dapA (Q9X1K9)
- Thermotoga neapolitana (strain ATCC 49049 / DSM 4359 / NBRC 107923 / NS-E): dapA (B9K865)
- Thermotoga petrophila (strain ATCC BAA-488 / DSM 13995 / JCM 10881 / RKU-1): dapA (A5IM62)
- Thermotoga sp. (strain RQ2): dapA (B1LBR1)
- Thermus thermophilus (strain ATCC 27634 / DSM 579 / HB8): dapA (Q5SJQ1)
- Thermus thermophilus (strain ATCC BAA-163 / DSM 7039 / HB27): dapA (Q72K27)
- Thioalkalivibrio sulfidiphilus (strain HL-EbGR7): dapA (B8GN57)
- Thiobacillus denitrificans (strain ATCC 25259 / T1): dapA (Q3SJU8)
- Trichlorobacter lovleyi (strain ATCC BAA-1151 / DSM 17278 / SZ) (Geobacter lovleyi): dapA (B3E936)
- Triticum aestivum (Wheat): P24846, P24847
- Vibrio cholerae serotype O1 (strain ATCC 39315 / El Tor Inaba N16961): dapA (Q9KQ47)
- Vibrio cholerae serotype O1 (strain ATCC 39541 / Classical Ogawa 395 / O395): dapA (A5F699)
- Vibrio cholerae serotype O1 (strain M66-2): dapA (C3LPG2)
- Vibrio vulnificus (strain CMCP6): dapA (Q8DBB0)
- Vibrio vulnificus (strain YJ016): dapA (Q7MIL2)
- Wigglesworthia glossinidia brevipalpis: dapA (Q8D2M3)
- Wolbachia pipientis subsp. Culex pipiens (strain wPip): dapA (B3CM06)
- Wolbachia pipientis wMel: dapA (Q73H02)
- Wolinella succinogenes (strain ATCC 29543 / DSM 1740 / CCUG 13145 / JCM 31913 / LMG 7466 / NCTC 11488 / FDC 602W) (Vibrio succinogenes): dapA (Q7M7L6)
- Xanthomonas campestris pv. campestris (strain ATCC 33913 / DSM 3586 / NCPPB 528 / LMG 568 / P 25): dapA (Q8P9V6)
- Xanthomonas citri pv. citri (strain 306): dapA (Q8PLN5)
- Xylella fastidiosa (strain 9a5c): dapA (Q9PER5)
- Xylella fastidiosa (strain Temecula1 / ATCC 700964): dapA (Q87AT3)
- Yersinia enterocolitica serotype O:8 / biotype 1B (strain NCTC 13174 / 8081): dapA (A1JL07)
- Yersinia pestis: dapA (Q8ZCD0)
- Yersinia pestis (strain Pestoides F): dapA (A4TMN2)
- Yersinia pseudotuberculosis serotype I (strain IP32953): dapA (Q668F7)
- Yersinia pseudotuberculosis serotype O:1b (strain IP 31758): dapA (A7FG49)
- Zea mays (Maize): P26259
- Zymomonas mobilis subsp. mobilis (strain ATCC 31821 / ZM4 / CP4): dapA (Q5NPL6)
